EC 3.5.2.6: beta-lactamase (BRENDA) (part 16 of 44)
Reaction: A beta-lactam + H2O = a substituted beta-amino acid

Inhibitors (-) (continued):
- N-[4-(7-chloro-quinolin-4-ylamino)-butyl]-3-mercapto-propionamide (IC50: 0.0024 mM); Pseudomonas aeruginosa [Jin 2004]
- N-[4-(7-chloro-quinolin-4-ylamino)-butyl]-3-mercapto-propionamide (IC50: 0.0025 mM); Serratia marcescens [Jin 2004]
- N-[5-(7-chloro-quinolin-4-ylamino)-pentyl]-3-mercapto-propionamide (IC50: 0.0067 mM); Serratia marcescens [Jin 2004]
- N-[5-(7-chloro-quinolin-4-ylamino)-pentyl]-3-mercapto-propionamide (IC50: 0.0076 mM); Pseudomonas aeruginosa [Jin 2004]
- N-[6-(7-cloro-quinolin-4-ylamino)-hexyl]-3-mercapto-propionamide (IC50: 0.0034 mM); Serratia marcescens [Jin 2004]
- N-[6-(7-cloro-quinolin-4-ylamino)-hexyl]-3-mercapto-propionamide (IC50: 0.0049 mM); Pseudomonas aeruginosa [Jin 2004]
- N-[N'-(benzyloxycarbonyl)aminoacetyl]amino-methylphosphonate; Enterobacter cloacae, Escherichia coli [Perumal 2006]
- N-acyl-D-Ala-thioester derivates; Pseudomonas aeruginosa [Hammond 1999]
- N-benzyl-N',5-dihydroxybenzene-1,3-dicarboxamide (46% residual activity at 0.1 mM); Fluoribacter gormanii [Lienard 2007]
- N-benzylidene-N'-(7-(4-methylphenyl)-5,6-diphenyl-7Hpyrrolo[2,3-d]pyramidin-4-yl)-hydrazine; Klebsiella pneumoniae [Mohamed 2011]
- N-bromosuccinimide; Streptomyces cacaoi [Ogawara 1981]
- N-bromosuccinimide (0.1 mM: 99% loss of activity within 30 min); Bacillus cereus [Ogawara 1975]
- N-carbobenzoxy-D-cysteine; Bacillus cereus [Bounaga 2001]
- N-carbobenzoxy-D-cysteinyl-D-penicillamine (chelates Zn2+); Bacillus cereus [Bounaga 2001]
- N-carbobenzoxy-D-cysteinyl-D-phenylalanine; Bacillus cereus [Bounaga 2001]
- N-carbobenzoxy-D-cysteinyl-L-phenylalanine; Bacillus cereus [Bounaga 2001]
- N-carbobenzoxy-DL-cysteinyl-glycine; Bacillus cereus [Bounaga 2001]
- N-carbobenzoxy-L-cysteine; Bacillus cereus [Bounaga 2001]
- N-carbobenzoxy-L-cysteinyl-D-phenylalanine; Bacillus cereus [Bounaga 2001]
- N-carbobenzoxy-L-cysteinyl-DL-alanine; Bacillus cereus [Bounaga 2001]
- N-carbobenzoxy-L-cysteinyl-DL-phenylalanine; Bacillus cereus [Bounaga 2001]
- N-carbobenzoxy-L-cysteinyl-DL-proline; Bacillus cereus [Bounaga 2001]
- N-carbobenzoxy-L-cysteinyl-DL-serine; Bacillus cereus [Bounaga 2001]
- N-carbobenzoxy-L-cysteinyl-DL-valine; Bacillus cereus [Bounaga 2001]
- N-carbobenzoxy-L-cysteinyl-glycine; Bacillus cereus [Bounaga 2001]
- N-carbobenzoxy-L-cysteinyl-L-leucine; Bacillus cereus [Bounaga 2001]
- N-carbobenzoxy-L-cysteinyl-L-phenylalanine; Bacillus cereus [Bounaga 2001]
- N-carbobenzoxy-L-cysteinyl-L-serine; Bacillus cereus [Bounaga 2001]
- N-hydroxybenzenesulfonamide (weak inhibition); Enterobacter cloacae [Bell 2002]
- N-phenyl-2-[[5-(pyridin-4-yl)-1,3,4-oxadiazol-2-yl]sulfanyl]acetamide; Aeromonas veronii, Stenotrophomonas maltophilia [Zhang 2014]
- N-phenyl-2-[[5-(pyridin-4-yl)-1,3,4-thiadiazol-2-yl]sulfanyl]acetamide; Aeromonas veronii, Stenotrophomonas maltophilia [Zhang 2014]
- N-phenyl-2-[[5-(pyridin-4-yl)-4H-1,2,4-triazol-3-yl]sulfanyl]acetamide; Aeromonas veronii, Stenotrophomonas maltophilia [Zhang 2014]
- N-phenylacetyl-DL-penicillamine; Bacillus cereus [Bounaga 2001]
- N-phenylacetyl-L-cysteine; Bacillus cereus [Bounaga 2001]
- N-phenylacetylglycine; Bacillus cereus [Bounaga 2001]
- NaCl (3.2 mM, 50% inhibition); Acinetobacter baumannii [Brown 2005]
- NaCl (poorly inactivated by NaCl); Fusobacterium nucleatum [Voha 2006]
- NaCl (weak inhibitor); Brachyspira pilosicoli [Meziane-Cherif 2008]
- Ni2+ (28% residual activity at 0.01 mM); Neisseria gonorrhoeae [de Castillo 2006]
- nitrocefin; Shigella sonnei [Nagano 2009]
- nitrocefin (substrate inhibition, NaHCO3 can reactivate the enzyme); Acinetobacter baumannii [Che 2014]
- nitrocefin (substrate inhibition; substrate inhibition; substrate inhibition; substrate inhibition); Escherichia coli [Makena 2015]
- Oxacillin; Morganella morganii, Psychrobacter immobilis [Fujii-Kuriyama 1977, Feller 1997]
- p-chloromercuribenzoate; Pseudomonas aeruginosa, Streptomyces sp., Escherichia coli, Aeromonas sobria [Matthew 1978, Ogawara 1978, Ogawara 1972, Yang 1996]
- p-chloromercuribenzoate (2% residual activity at 0.01 mM); Neisseria gonorrhoeae [de Castillo 2006]
- p-chloromercuribenzoate (week); Streptomyces cacaoi [Ogawara 1981]
- p-chloromercuriphenylsulfonate; Escherichia coli [Ogawara 1972]
- penem 1 (a 6-methylidene penem, proposed mechanism for penem 1 and OXA-1, overview. Penem 1 can also cause the essentially irreversible decarboxylation of OXA-1); Escherichia coli [Che 2014]
- penem 1 (a 6-methylidene penem, the carboxylated Lys84 in the active site of OXA-24 utilizes a catalytic water molecule to deacylate the Ser81, resulting in hydrolysis of the penem 1 inhibitor, and the enzyme is regenerated because Lys84 is not decarboxylated and hydrolyzes the next arriving inhibitor molecule, proposed mechanism for penem 1 and OXA-24, overview); Acinetobacter baumannii [Che 2014]
- penem 3 (a 6-methylidene penem); Acinetobacter baumannii, Escherichia coli [Che 2014]
- Phenanthroline (phenanthroline shows no growth inhibition activity on Pseudomonas aeruginosa ATCC 27583 at all tested concentrations between 1.0 and 8.0 mM); Pseudomonas aeruginosa [Picao 2008]
- phenoxyacetyllactivicin; Bacillus licheniformis [Brown 2010]
- phenyl 3-(N-benzyloxycarbonyl)amino-2-oxopropylphosphate; Enterobacter cloacae, Escherichia coli [Perumal 2006]
- phenyl 3-(N-benzyloxycarbonyl)amino-2-oxopropylphosphonate; Enterobacter cloacae, Escherichia coli [Perumal 2006]
- phosphate (competitive inhibition. 50 mM, 30% decrease of wild-type activity. 5 mM, 90% decrease of activity of mutant enzyme D120A); Serratia marcescens [Yamaguchi 2005]
- potassium clavulanate (96% inhibition at 0.005 mM); [Haemophilus] ducreyi [Lawung 2001]
- pyridine-2,4-dicarboxylic acid (competitive inhibitor, 38% residual activity at 0.1 mM); Aeromonas hydrophila [Horsfall 2007]
- pyridine-2,6-dicarboxylic acid; Elizabethkingia meningoseptica [Rossolini 1998]
- pyridine-2,6-dicarboxylic acid (12% residual activity at 0.1 mM); Aeromonas hydrophila [Horsfall 2007]
- quercetin (flavonoid); Stenotrophomonas maltophilia [Denny 2002]
- rac-2-omega-phenylpropyl-3-mercaptopropionic acid (potent inhibitor); Pseudomonas aeruginosa [Yamaguchi 2007]
- rosmarinic acid (binding to the enzyme involves residues Thr177, Ala178, Val179, Val218, and Ile245); Serratia marcescens [Gangadharappa 2019]
- RPX7009; Escherichia coli [Papp-Wallace 2014]
- RRGHYY (synthetic peptide, derived from screenings using phage display and peptide arrays, inhibition mechanism); Enterobacter cloacae [Huang 2003]
- RRGHYY (synthetic peptide, derived from screens using phage display and peptide arrays; synthetic peptide, derived from screens using phage display and peptide arrays, inhibition mechanism); Bacillus anthracis, Escherichia coli [Huang 2003]
- SA-1-204 (a penam sulfone inhibitor); Escherichia coli [Che 2014]
- SA-1-204 (a penam sulfone inhibitor, can effectively inhibit OXA-24 by decarboxylating the Lys84 in the active site); Acinetobacter baumannii [Che 2014]
- sodium benzyl (2-hydroxy-2-phenylethyl)phosphonate; Enterobacter cloacae, Escherichia coli [Perumal 2008]
- sodium benzyl (2-oxo-2-phenylethyl)phosphonate; Enterobacter cloacae, Escherichia coli [Perumal 2008]
- sodium benzyl 2-(1',3'-benzothiazol-2'-yl)-2-oxo-ethylphosphonate; Enterobacter cloacae, Escherichia coli [Perumal 2008]
- sodium benzyl [2-(biphenyl-4-yl)-2-hydroxyethyl]phosphonate; Enterobacter cloacae, Escherichia coli [Perumal 2008]
- sodium benzyl [2-(biphenyl-4-yl)-2-oxoethyl]phosphonate; Enterobacter cloacae, Escherichia coli [Perumal 2008]
- sodium benzyl [2-oxo-2-(2-oxo-2,3-dihydro-1,3-benzoxazol-6-yl)ethyl]phosphonate; Enterobacter cloacae, Escherichia coli [Perumal 2008]
- sodium benzyl {2-[3-(2-chlorophenyl)-5-methyl-1,2-oxazol-4-yl]-2-oxoethyl}phosphonate; Enterobacter cloacae, Escherichia coli [Perumal 2008]
- sodium biphenyl-4-ylmethyl (2-oxo-2-phenylethyl)phosphonate; Enterobacter cloacae, Escherichia coli [Perumal 2008]
- sodium biphenyl-4-ylmethyl [2-(biphenyl-4-yl)-2-oxoethyl]phosphonate; Enterobacter cloacae, Escherichia coli [Perumal 2008]
- sodium phenyl (2-oxo-2-phenylethyl)phosphonate; Enterobacter cloacae, Escherichia coli [Perumal 2008]
- sodium phenyl [2-(biphenyl-4-yl)-2-oxoethyl]phosphonate; Enterobacter cloacae, Escherichia coli [Perumal 2008]
- sodium phenyl [2-oxo-2-(pentafluorophenyl)ethyl]phosphonate; Enterobacter cloacae, Escherichia coli [Perumal 2008]
- Sulbactam; Proteus penneri, Escherichia coli, Serratia fonticola, Moraxella catarrhalis, Moraxella nonliquefaciens, Klebsiella pneumoniae, Acinetobacter baumannii, Pseudomonas aeruginosa, Alkalihalobacillus clausii, Brachyspira pilosicoli, Achromobacter xylosoxidans, Morganella morganii, Acinetobacter baylyi, Klebsiella aerogenes, Enterobacter cloacae, plasmid pBC [Grace 1986, Lin 1998, Peduzzi 1997, Eliasson 1992, Kuzin 2001, Higgins 2004, Doi 2004, Poirel 2005a, Girlich 2007, Fonseca 2007, Meziane-Cherif 2008, Doi 2008, Banic 2006, Beceiro 2007, Samuelsen 2008b, Perilli 2008, Pelto 2008, Papp-Wallace 2010, Khan 2014, Kumar 2018]
- Sulbactam (0.05 mM, 50% inhibition); Acinetobacter baumannii [Brown 2005]
- Sulbactam (0.1 mM inhibit the enzyme competitively and reversibly with respect to nitrocefin); Mycobacterium tuberculosis [Hugonnet 2007]
- Sulbactam (IC50 0.00018 mM); Bacteroides uniformis [Hedberg 1992b]
- Sulbactam (IC50 1-3 mM); Clostridium butyricum, Fusobacterium nucleatum [Hedberg 1992b]
- Sulbactam (IC50: 0.013 mM); Acinetobacter pittii [Beceiro 2004]
- Sulbactam (IC50: 0.057 mM); Laribacter hongkongensis [Lau 2005]
- Sulbactam (after 20 min 65% remaining activity); Clostridium butyricum, Fusobacterium nucleatum [Hedberg 1992a]
- Sulbactam (after 20min 10% remaining activity); Bacteroides uniformis [Hedberg 1992a]
- Sulbactam (shows 8fold reduction of activity with sulbactam when combined with ceftriaxone, cefpodoxime and cefotaxime); Escherichia coli, Klebsiella sp., Proteus mirabilis [Bhattacharjee 2008]
- tazobactam; Serratia fonticola, Enterobacter cloacae, Moraxella catarrhalis, Moraxella nonliquefaciens, Acinetobacter baumannii, Escherichia coli, Providencia stuartii, Pseudomonas aeruginosa, Fusobacterium nucleatum, Alkalihalobacillus clausii, Achromobacter xylosoxidans, Morganella morganii, Klebsiella aerogenes, Acinetobacter sp., plasmid RGN238, plasmid pBC, Klebsiella pneumoniae [Peduzzi 1997, Mariotte-Boyer 1996, Eliasson 1992, Higgins 2004, Doi 2004, Caporale 2004, Poirel 2005a, Voha 2006, Girlich 2007, Fonseca 2007, Doi 2008, Banic 2006, Ishii 2007, Samuelsen 2008b, Perilli 2008, Drawz 2010, Papp-Wallace 2010, Che 2014, Khan 2014]
- tazobactam (0.1 mM inhibit the enzyme in a time-dependent manner, but the activity of the enzyme reappears due to the slow hydrolysis of the covalently acylated enzyme); Mycobacterium tuberculosis [Hugonnet 2007]
- tazobactam (IC50 deoendent on enzyme concentration; inactivation after 1 h , IC50 0.00005 mM); Bacteroides uniformis [Hedberg 1992b]
- tazobactam (IC50 deoendent on enzyme concentration; inactivation after 1-2 h); Clostridium butyricum, Fusobacterium nucleatum [Hedberg 1992b]
- tazobactam (IC50: 40 nM); Escherichia coli [Bonnefoy 2004]
- tazobactam (IC50: 5000 nM); Enterobacter cloacae [Bonnefoy 2004]
- tazobactam (after 1 h 20% remaining activity; inactivation after 1-2 h); Fusobacterium nucleatum [Hedberg 1992a]
- tazobactam (after 1 h 60% remaining activity); Bacteroides uniformis [Hedberg 1992a]
- tazobactam (after 1 h 90% remaining activity; inactivation after 1-2 h); Clostridium butyricum [Hedberg 1992a]
- tazobactam (class A-specific inhibitor, inactivation of the wild-type enzyme, binds to Ser70 of the active site, mutant S130G is resistant, inhibition mechanism, the mutation S130G is not essential for resistance but for acylation of the inhibitor molecule, which initiates the fragmentation of tazobactam by the mutant enzyme, mass spectrometry analysis); Klebsiella pneumoniae [Pagan-Rodriguez 2004]
- tazobactam (effective inhibitor; effective inhibitor; effective inhibitor); Morganella morganii subsp. morganii [Power 2006]
- tazobactam (strong inhibition by the mechanism-based inhibitor); Salmonella enterica [Ruggiero 2014]
- tazobactam (strong inhibitor); Brachyspira pilosicoli [Meziane-Cherif 2008]
- tazobactam (sulfone inhibitor, acyclic form is covalently bound to ctalytic Ser70 side chain); Klebsiella pneumoniae [Kuzin 2001]
- tazobactam fragment (five-atom vinyl carboxylic acid fragment of tazobactam, bonded to Ser130); Klebsiella pneumoniae [Kuzin 2001]
- TCEP (complete inhibition); Aliivibrio salmonicida [Kristiansen 2015]
- tebi-pivoxil (binding structure analysis, overview); Mycobacterium tuberculosis [Hazra 2014]
- tebipenem (Michaelis-Menten complex, exhibits slow tight-binding inhibition at low micromolar concentrations versus the chromogenic substrate nitrocefin, binding structure analysis, overview. TBPM-PI is a prodrug that is quickly hydrolyzed to tebipenem (TEBI). Active site of BlaC-tebipenem Michaelis-Menten complex showing interactions and interatomic distances between tebipenem and active site residues, overview); Mycobacterium tuberculosis [Hazra 2014]
- thioester derivates; Pseudomonas aeruginosa [Hammond 1999]
- thiols; Pseudomonas aeruginosa [Hammond 1999]
- thiono derivative of N-(phenylacetyl)thioglycylglycolic acid (weak reversible inhibition); Enterobacter cloacae [Curley 2000]
- thiorphan; Serratia marcescens [Gangadharappa 2019]
- tiopronin; Serratia marcescens [Gangadharappa 2019]
- trans-7-oxo-6-(sulfooxy)-1,6-diazabicyclo[3.2.1]octan-2-carboxamide (NXL104, inhibits both class A and class C beta-lactamases, irreversible inhibition of enzyme BlaC by the inhibitor with a non-lactam structural scaffold, forming a carbamyl adduct with the enzyme, the enzyme-inhibitor adduct remains stable for at least 48 hours, three-dimensional crystal structure of the BlaC-NXL104 carbamyl adduct, overview. Inhibition kinetics and mechanism, modeling, overview); Mycobacterium tuberculosis [Xu 2012]
- trisodium 2'-oxidobiphenyl-2,3-dicarboxylate; Pseudomonas aeruginosa [Hiraiwa 2009]
- Urea; Bacillus sp. (in: Bacteria) [Sunaga 1979]
- vanadate/(3,4-dihydroxyphenyl)methanaminium complex (competitive inhibition, 1:1 complexes of vanadate with a variety of catechols); Enterobacter cloacae, Escherichia coli [Adediran 2008]
- vanadate/2,3,5,6-tetrahydroxycyclohexa-2,5-diene-1,4-dione complex (competitive inhibition, 1:1 complexes of vanadate with a variety of catechols); Enterobacter cloacae, Escherichia coli [Adediran 2008]
- vanadate/2,3-dihydroxynaphthalene-1,4-dione complex (competitive inhibition, 1:1 complexes of vanadate with a variety of catechols); Enterobacter cloacae, Escherichia coli [Adediran 2008]
- vanadate/2-(3,4-dihydroxyphenyl)acetate complex (competitive inhibition, 1:1 complexes of vanadate with a variety of catechols); Enterobacter cloacae, Escherichia coli [Adediran 2008]
- vanadate/2-hydroxybenzohydroxamic acid complex; Enterobacter cloacae [Bell 2002]
- vanadate/2-methoxyphenol complex (competitive inhibition, 1:1 complexes of vanadate with a variety of catechols); Enterobacter cloacae, Escherichia coli [Adediran 2008]
- vanadate/3,4,5,6-tetrafluorobenzene-1,2-diol complex (competitive inhibition, 1:1 complexes of vanadate with a variety of catechols); Enterobacter cloacae, Escherichia coli [Adediran 2008]
- vanadate/3,4-dihydroxybenzoate complex (competitive inhibition, 1:1 complexes of vanadate with a variety of catechols); Enterobacter cloacae, Escherichia coli [Adediran 2008]
- vanadate/3-phenylcatechol complex (competitive inhibition, 1:1 complexes of vanadate with a variety of catechols, most effective); Enterobacter cloacae, Escherichia coli [Adediran 2008]
- vanadate/4-methoxybenzohydroxamic acid complex; Enterobacter cloacae [Bell 2002]
- vanadate/4-nitrobenzene-1,2-diol complex (competitive inhibition, 1:1 complexes of vanadate with a variety of catechols); Enterobacter cloacae, Escherichia coli [Adediran 2008]
- vanadate/4-nitrobenzohydroxamic acid complex; Enterobacter cloacae [Bell 2002]
- vanadate/benzohydroxamic acid complex; Enterobacter cloacae [Bell 2002]
- vanadate/benzylhydroxamic acid complex; Enterobacter cloacae [Bell 2002]
- vanadate/biphenyl-3,4-diol complex (competitive inhibition, 1:1 complexes of vanadate with a variety of catechols); Enterobacter cloacae, Escherichia coli [Adediran 2008]
- vanadate/cyclohexene-1-hydroxamic acid complex; Enterobacter cloacae [Bell 2002]
- vanadate/hydroxamic acid complexes (competitive inhibition mechanism, low concentrations of 1:1 complexes of vanadate with hydroxamic acids, the hydroxamic acid functional group is essential for inhibition, complex structure, overview, complex modeling); Enterobacter cloacae [Bell 2002]
- vanadate/methylhydroxamic acid complex; Enterobacter cloacae [Bell 2002]
- vanadate/N-methylbenzohydroxamic acid complex; Enterobacter cloacae [Bell 2002]
- vanadate/naphthalene-1,2-diol complex (competitive inhibition, 1:1 complexes of vanadate with a variety of catechols); Enterobacter cloacae, Escherichia coli [Adediran 2008]
- vanadate/naphthalene-2,3-diol complex (competitive inhibition, 1:1 complexes of vanadate with a variety of catechols); Enterobacter cloacae, Escherichia coli [Adediran 2008]
- vanadate/phenol complex (competitive inhibition, 1:1 complexes of vanadate with a variety of catechols); Enterobacter cloacae, Escherichia coli [Adediran 2008]
- vanadate/pyrocatechol complex (competitive inhibition, 1:1 complexes of vanadate with a variety of catechols); Enterobacter cloacae, Escherichia coli [Adediran 2008]
- vitexin; Serratia marcescens [Gangadharappa 2019]
- YM09330 (strongest inhibitor); Pseudomonas aeruginosa [Murata 1981]
- ZINC01807204 (ZINC01807204 might be useful as a lead molecule for further optimization and development of more potent non beta-lactam inhibitors against KPC-2); Klebsiella pneumoniae [Khan 2014]
- ZINC02318494; Klebsiella pneumoniae [Khan 2014]
- Zn2+; Pseudomonas aeruginosa, Aeromonas sobria [Murata 1981, Yang 1996]
- Zn2+ (6% residual activity at 0.01 mM); Neisseria gonorrhoeae [de Castillo 2006]
- Zn2+ (protein binds one equivalent of zinc, no inhibition by a second equivalent of zinc); Serratia fonticola [Fonseca 2011]
- ZnCl2; Bacteroides fragilis [Toney 1997]

References:
[Grace 1986] Grace, M.E.; Gregory, F.M.; Hung, P.P.; Fu, K.P. Purification and properties of a beta-lactamase from Proteus penneri (1986), J. Antibiot., 7, 938-942.
[Murata 1981] Murata, T.; Minami, S.; Yasuda, K.; Iyobe, S.; Inoue, M.; Mitsuhashi, S. Purification and properties of cephalosporinase from Pseudomonas aeruginosa (1981), J. Antibiot., 9, 1164-1170.
[Ogawara 1981] Ogawara, H.; Mantoku, A.; Shimada, S. beta-Lactamase from Streptomyces cacaoi. Purification and properties (1981), J. Biol. Chem., 256, 2649-2655.
[Sunaga 1979] Sunaga, T.; Akiba, T.; Horikoshi, K. Separation and properties of penicillinase of an alkalophilic Bacillus (1979), Agric. Biol. Chem., 43, 477-480.
[Matthew 1978] Matthew, M. Properies of the beta-lactamase specified by the Pseudomonas plasmid R151 (1978), FEMS Microbiol. Lett., 4, 241-244.
[Ogawara 1978] Ogawara, H.; Minagawa, T.; Nishizaki, H. Property of the beta-lactamase from Streptomyces E750-3 (1978), J. Antibiot., 9, 923-925.
[Fujii-Kuriyama 1977] Fujii-Kuriyama, Y.; Yamamoto, M.; Sugawara, S. Purification and properties of beta-lactamase from Proteus morganii (1977), J. Bacteriol., 131, 726-734.
[Ogawara 1975] Ogawara, H.; Umezawa, H. Bacillus cereus beta-lactamase. Reaction with N-bromosuccinimide and the properties of the product (1975), Biochim. Biophys. Acta, 391, 435-447.
[Ogawara 1972] Ogawara, H.; Maeda, K.; Umezawa, H. A beta-lactamase of Escherichia coli (1972), Biochim. Biophys. Acta, 289, 203-211.
[Hammond 1999] Hammond, G.G.; Huber, J.L.; Greenlee, M.L.; Laub, J.B.; Young, K.; Silver, L.L.; Balkovec, J.M.; Pryor, K.A.D.; Wu, J-K.; Leiting, B.; Pompliano, D.L.; Toney,J.H. Inhibition of IMP-1 metallo-beta-lactamase and sensitisation of IMP-1-producing bacteria by thioester derivates (1999), FEMS Microbiol. Lett., 179, 2193-2199.
[Lin 1998] Lin, S.; Thomas, M.; Shlaes, D.M.; Rudin, S.D.; Knox, J.R.; Anderson, V.; Bonomo, R.A. Kinetic analysis of an inhibitor-resistant variant of the OHIO-1 beta-lactamase, an SHV-family class A enzyme (1998), Biochem. J., 333, 395-400.
[Rossolini 1998] Rossolini, G.M.; Franceschini, N.; Riccio, M.L.; Mercuri, P.S.; Perilli, M.; Galleni, M.; Frere, J.M.; Amicosante,G. Characterisation and sequence of the Chryseobacterium (flavobacterium) meningosepticum carbapenemase: a new molecular class B beta-lactamase showing a broad substrate profile (1998), Biochem. J., 332, 145-152.
[Peduzzi 1997] Peduzzi, J.; Farzaneh, S.; Reynaud, A.; Barthelemy, M.; Labia, R. Characterization and amino acid sequence analysis of a new oxyimino cephalosporin-hydrolysing class A beta-lactamase from Serratia fonticolc CUV (1997), Biochim. Biophys. Acta, 1341, 58-70.
[Toney 1997] Toney, J.H.; Wu, J.K.; Overbye, K.M.; Thompson, C.M.; Pompliano, D.L. High-yield expression, purification, and characterization of active, soluble Bacteroides fragilis metallo-beta-lactamase, CcrA (1997), Protein Expr. Purif., 9, 355-362.
[Feller 1997] Feller, G.; Zekhnini, Z.; Lamotte-Brasseur, J.; Gerday, C. Enzymes from cold-adapted microorganisms: the class C beta-lactamase from antarctic psychrophile Psychrobacter immobilis A5 (1997), Eur. J. Biochem., 244, 186-191.
[Mariotte-Boyer 1996] Mariotte-Boyer, S.; Nicolas-Chanoine, M.H.; Labia, R. A kinetic study of NMC-A beta-lactamase, an Ambler class A carbapenemase also hydrolysing cephamycins (1996), FEMS Microbiol. Lett., 143, 29-33.
[Yang 1996] Yang, A.; Bush, K. Biochemical characterization of the carbapenem-hydrolyzing beta-lactamse AsbM1 from Aeromonas sobria AER 14M; a member of a novel subgroup of metallo-beta-lactamases (1996), FEMS Microbiol. Lett., 137, 193-200.
[Hedberg 1992a] Hedberg, M.; Lindqvist, L.; Tuner, K.; Nord, C.E. Effect of beta-lactamase inhibitors on beta-lactamase from anaerobic bacteria (1992), Eur. J. Clin. Microbiol. Infect. Dis., 11, 1100-1104.
[Hedberg 1992b] Hedberg, M.; Lindqvist, L.; Tuner, K.; Nord, C.E. Effect of clavulanic acid, sulbactam and tazobactam on three different beta-lactamases from Bacteroides uniformes, Clostridium butyricum and Fusobacterium nucleatum (1992), J. Antimicrob. Chemother., 30, 17-25.
[Eliasson 1992] Eliasson, I.; Kamme, C.; Vang, M.; Waley, S.G. Characterization of cell-bound papain-soluble beta-lactamases in BRO-1 and BRO-2 producing strains of Moraxella (Branhamella) catarrhalis and Moraxella nonliquefaciens (1992), Eur. J. Clin. Microbiol. Infect. Dis., 11, 313-321.
[Kuzin 2001] Kuzin, A.P.; Nukaga, M.; Nukaga, Y.; Hujer, A.; Bonomo, R.A.; Knox, J.R. Inhibition of the SHV-1 beta-lactamase by sulfones: crystallographic observation of two reaction intermediates with tazobactam (2001), Biochemistry, 40, 1861-1866.
[Bell 2002] Bell, J.H.; Pratt, R.F. Mechanism of inhibition of the beta-lactamase of Enterobacter cloacae P99 by 1:1 complexes of vanadate with hydroxamic acids (2002), Biochemistry, 41, 4329-4338.
[Curley 2000] Curley, K.; Pratt, R.F. The oxyanion hole in serine beta-lactamase catalysis: interactions of thiono substrates with the active site (2000), Bioorg. Chem., 28, 338-356.
[Bounaga 2001] Bounaga, S.; Galleni, M.; Laws, A.P.; Page, M.I. Cysteinyl peptide inhibitors of Bacillus cereus zinc beta-lactamase (2001), Bioorg. Med. Chem., 9, 503-510.
[Denny 2002] Denny, B.J.; Lambert, P.A.; West, P.W.J. The flavonoid galangin inhibits the L1 metallo-beta-lactamase from Stenotrophomonas maltophilia (2002), FEMS Microbiol. Lett., 208, 21-24.
[Pagan-Rodriguez 2004] Pagan-Rodriguez, D.; Zhou, X.; Simmons, R.; Bethel, C.R.; Hujer, A.M.; Helfand, M.S.; Jin, Z.; Guo, B.; Anderson, V.E.; Ng, L.M.; Bonomo, R.A. Tazobactam inactivation of SHV-1 and the inhibitor-resistant Ser130 -->Gly SHV-1 beta-lactamase: insights into the mechanism of inhibition (2004), J. Biol. Chem., 279, 19494-19501.
[Huang 2003] Huang, W.; Beharry, Z.; Zhang, Z.; Palzkill, T. A broad-spectrum peptide inhibitor of beta-lactamase identified using phage display and peptide arrays (2003), Protein Eng., 16, 853-860.
[Lawung 2001] Lawung, R.; Prachayasittikul, V.; Bulow, L. Purification and characterization of a beta-lactamase from Haemophilus ducreyi in Escherichia coli (2001), Protein Expr. Purif., 23, 151-158.
[Beceiro 2004] Beceiro, A.; Dominguez, L.; Ribera, A.; Vila, J.; Molina, F.; Villanueva, R.; Eiros, J.M.; Bou, G. Molecular characterization of the gene encoding a new AmpC beta-lactamase in a clinical strain of acinetobacter genomic species 3 (2004), Antimicrob. Agents Chemother., 48, 1374-1378.
[Higgins 2004] Higgins, P.G.; Wisplinghoff, H.; Stefanik, D.; Seifert, H. In vitro activities of the beta-lactamase inhibitors clavulanic acid, sulbactam, and tazobactam alone or in combination with beta-lactams against epidemiologically characterized multidrug-resistant Acinetobacter baumannii strains (2004), Antimicrob. Agents Chemother., 48, 1586-1592.
[Doi 2004] Doi, Y.; Wachino, J.; Ishiguro, M.; Kurokawa, H.; Yamane, K.; Shibata, N.; Shibayama, K.; Yokoyama, K.; Kato, H.; Yagi, T.; Arakawa, Y. Inhibitor-sensitive AmpC beta-lactamase variant produced by an Escherichia coli clinical isolate resistant to oxyiminocephalosporins and cephamycins (2004), Antimicrob. Agents Chemother., 48, 2652-2658.
[Caporale 2004] Caporale, B.; Franceschini, N.; Perilli, M.; Segatore, B.; Rossolini, G.M.; Amicosante, G. Biochemical characterization of laboratory mutants of extended-spectrum beta-lactamase TEM-60 (2004), Antimicrob. Agents Chemother., 48, 3579-3582.
[Lau 2005] Lau, S.K.; Ho, P.L.; Li, M.W.; Tsoi, H.W.; Yung, R.W.; Woo, P.C.; Yuen, K.Y. Cloning and characterization of a chromosomal class C beta-lactamase and its regulatory gene in Laribacter hongkongensis (2005), Antimicrob. Agents Chemother., 49, 1957-1964.
[Poirel 2005a] Poirel, L.; Brinas, L.; Verlinde, A.; Ide, L.; Nordmann, P. BEL-1, a novel clavulanic acid-inhibited extended-spectrum beta-lactamase, and the class 1 integron In120 in Pseudomonas aeruginosa (2005), Antimicrob. Agents Chemother., 49, 3743-3748.
[Voha 2006] Voha, C.; Docquier, J.D.; Rossolini, G.M.; Fosse, T. Genetic and biochemical characterization of FUS-1 (OXA-85), a narrow-spectrum class D beta-lactamase from Fusobacterium nucleatum subsp. polymorphum (2006), Antimicrob. Agents Chemother., 50, 2673-2679.
[Power 2006] Power, P.; Galleni, M.; Ayala, J.A.; Gutkind, G. Biochemical and molecular characterization of three new variants of AmpC beta-lactamases from Morganella morganii (2006), Antimicrob. Agents Chemother., 50, 962-967.
[Jin 2004] Jin, W.; Arakawa, Y.; Yasuzawa, H.; Taki, T.; Hashiguchi, R.; Mitsutani, K.; Shoga, A.; Yamaguchi, Y.; Kurosaki, H.; Shibata, N.; Ohta, M.; Goto, M. Comparative study of the inhibition of metallo-beta-lactamases (IMP-1 and VIM-2) by thiol compounds that contain a hydrophobic group (2004), Biol. Pharm. Bull., 27, 851-856.
[Brown 2005] Brown, S.; Young, H.K.; Amyes, S.G. Characterisation of OXA-51, a novel class D carbapenemase found in genetically unrelated clinical strains of Acinetobacter baumannii from Argentina (2005), Clin. Microbiol. Infect., 11, 15-23.
[Bonnefoy 2004] Bonnefoy, A.; Dupuis-Hamelin, C.; Steier, V.; Delachaume, C.; Seys, C.; Stachyra, T.; Fairley, M.; Guitton, M.; Lampilas, M. In vitro activity of AVE1330A, an innovative broad-spectrum non-beta-lactam beta-lactamase inhibitor (2004), J. Antimicrob. Chemother., 54, 410-417.
[Yamaguchi 2005] Yamaguchi, Y.; Kuroki, T.; Yasuzawa, H.; Higashi, T.; Jin, W.; Kawanami, A.; Yamagata, Y.; Arakawa, Y.; Goto, M.; Kurosaki, H. Probing the role of Asp-120(81) of metallo-beta-lactamase (IMP-1) by site-directed mutagenesis, kinetic studies, and X-ray crystallography (2005), J. Biol. Chem., 280, 20824-20832.
[Perumal 2006] Perumal, S.K.; Pratt, R.F. Synthesis and evaluation of ketophosph(on)ates as beta-lactamase inhibitors (2006), J. Org. Chem., 71, 4778-4785.
[Horsfall 2007] Horsfall, L.E.; Garau, G.; Lienard, B.M.; Dideberg, O.; Schofield, C.J.; Frere, J.M.; Galleni, M. Competitive inhibitors of the CphA metallo-beta-lactamase from Aeromonas hydrophila (2007), Antimicrob. Agents Chemother., 51, 2136-2142.
[Girlich 2007] Girlich, D. ; Leclercq, R. ; Naas, T.; Nordmanni, P. Molecular and biochemical characterization of the chromosome-encoded class A beta-lactamase BCL-1 from Bacillus clausii (2007), Antimicrob. Agents Chemother., 51, 4009-4014.
[Fonseca 2007] Fonseca, F.; Sarmento, A.C.; Henriques, I.; Samyn, B.; van Beeumen, J.; Domingues,P.; Domingues, M.R.; Saavedra, M.J.; and Correia, A. Biochemical characterization of SFC-1, a class A carbapenem-hydrolyzing beta-lactamase (2007), Antimicrob. Agents Chemother., 51, 4512-4514.
[Meziane-Cherif 2008] Meziane-Cherif, D.; Lambert, T.; Dupechez, M.; Courvalin, P.; Galimand, M. Genetic and biochemical characterization of OXA-63, a new class D beta lactamase from Brachyspira pilosicoli BM4442 (2008), Antimicrob. Agents Chemother., 52, 1264-1268.
[Doi 2008] Doi, Y.; Poirel, L.; Paterson, D.L.; Nordmann, P. Characterization of a naturally occurring class D beta-lactamase from Achromobacter xylosoxidans (2008), Antimicrob. Agents Chemother., 52, 1952-1956.
[Banic 2006] Banic, S. Detection of bacterial strains producing sulbactam- or tazobactam-sensitive beta-lactamases by the use of disks containing the inhibitors alone instead of combining them with antibiotics (2006), APMIS, 114, 3-9.
[Hugonnet 2007] Hugonnet, J.E.; Blanchard, J.S. Irreversible inhibition of the Mycobacterium tuberculosis beta-lactamase by clavulanate (2007), Biochemistry, 46, 11998-12004.
[Lienard 2007] Lienard, B.M.; Horsfall, L.E.; Galleni, M.; Frere, J.M.; Schofield, C.J. Inhibitors of the FEZ-1 metallo-beta-lactamase (2007), Bioorg. Med. Chem. Lett., 17, 964-968.
[Ishii 2007] Ishii, Y.; Galleni, M.; Ma, L.; Frere, J.-M.; Yamaguchi, K. Biochemical characterisation of the CTX-M-14 beta-lactamase (2007), Int. J. Antimicrob. Agents, 29, 159-164.
[Beceiro 2007] Beceiro, A.; Perez-Llarena, F.-J.; Perez, A.; Tomas, M.; Fernandez, A.; Mallo, S.; Villanueva, R.; Bou, G. Molecular characterization of the gene encoding a new AmpC beta-lactamase in Acinetobacter baylyi (2007), J. Antimicrob. Chemother., 59, 996-1000.
[Bhattacharjee 2008] Bhattacharjee, A.; Sen, M.R.; Prakash, P.; Anupurba, S. Role of beta-lactamase inhibitors in enterobacterial isolates producing extended-spectrum beta-lactamases (2008), J. Antimicrob. Chemother., 61, 309-314.
[Yamaguchi 2007] Yamaguchi, Y.; Jin, W.; Matsunaga, K.; Ikemizu, S.; Yamagata, Y.; Wachino, J.; Shibata, N.; Arakawa, Y.; Kurosaki, H. Crystallographic investigation of the inhibition mode of a VIM-2 metallo-beta-lactamase from Pseudomonas aeruginosa by a mercaptocarboxylate inhibitor (2007), J. Med. Chem., 50, 6647-6653.
[de Castillo 2006] de Castillo, M.C.; Islas, M.I.; de Nader, O.M.; de Ruiz-Holgado, A.P. Purification and characterization of beta-lactamase from Neisseria gonorrhoeae from clinical samples (2006), Rev. Latinoam. Microbiol., 43, 70-75.
[Picao 2008] Picao, R.C.; Andrade, S.S.; Nicoletti, A.G.; Campana, E.H.; Moraes, G.C.; Mendes, R.E.; Gales, A.C. Metallo-beta-Lactamase detection: comparative evaluation of double-disk synergy versus combined disk tests for IMP, GIM, SIM, SPM or VIM-producing isolates (2008), J. Clin. Microbiol., 46, 2028-2037.
[Samuelsen 2008b] Samuelsen, O.; Castanheira, M.; Walsh, T.R.; Spencer, J. Kinetic characterization of VIM-7, a divergent member of the VIM metallo-beta -lactamase family (2008), Antimicrob. Agents Chemother., 52, 2905-2908.
[Perilli 2008] Perilli, M.; Celenza, G.; De Santis, F.; Pellegrini, C.; Forcella, C.; Rossolini, G.M.; Stefani, S.; Amicosante, G. E240V substitution increases catalytic efficiency toward ceftazidime in a new natural TEM-type extended-spectrum beta -lactamase, TEM-149, from Enterobacter aerogenes and Serratia marcescens clinical isolates (2008), Antimicrob. Agents Chemother., 52, 915-919.
[Nagano 2009] Nagano, Y.; Nagano, N.; Wachino, J.; Ishikawa, K.; Arakawa, Y. Novel chimeric beta -lactamase CTX-M-64, a hybrid of CTX-M-15-like and CTX-M-14 beta -lactamases, found in a Shigella sonnei strain resistant to various oxyimino-cephalosporins, including ceftazidime (2009), Antimicrob. Agents Chemother., 53, 69-74.
[Pelto 2008] Pelto, R.B.; Pratt, R.F. Kinetics and mechanism of inhibition of a serine beta -lactamase by O-aryloxycarbonyl hydroxamates (2008), Biochemistry, 47, 12037-12046.
[Adediran 2008] Adediran, S.A.; Pratt, R.F. Inhibition of serine beta -lactamases by vanadate-catechol complexes (2008), Biochemistry, 47, 9467-9474.
[Perumal 2008] Perumal, S.K.; Adediran, S.A.; Pratt, R.F. beta -Ketophosphonates as beta -lactamase inhibitors: Intramolecular cooperativity between the hydrophobic subsites of a class D beta -lactamase (2008), Bioorg. Med. Chem., 16, 6987-6994.
[Drawz 2010] Drawz, S.M.; Bethel, C.R.; Doppalapudi, V.R.; Sheri, A.; Pagadala, S.R.; Hujer, A.M.; Skalweit, M.J.; Anderson, V.E.; Chen, S.G.; Buynak, J.D.; Bonomo, R.A. Penicillin sulfone inhibitors of class D beta-lactamases (2010), Antimicrob. Agents Chemother., 54, 1414-1424.
[Papp-Wallace 2010] Papp-Wallace, K.M.; Taracila, M.; Hornick, J.M.; Hujer, A.M.; Hujer, K.M.; Distler, A.M.; Endimiani, A.; Bonomo, R.A. Substrate selectivity and a novel role in inhibitor discrimination by residue 237 in the KPC-2 beta-lactamase (2010), Antimicrob. Agents Chemother., 54, 2867-2877.
[Hiraiwa 2009] Hiraiwa, Y.; Morinaka, A.; Fukushima, T.; Kudo, T. Metallo-beta-lactamase inhibitory activity of phthalic acid derivatives (2009), Bioorg. Med. Chem. Lett., 19, 5162-5165.
[Brown 2010] Brown, T.; Charlier, P.; Herman, R.; Schofield, C.J.; Sauvage, E. Structural basis for the interaction of lactivicins with serine beta-lactamases (2010), J. Med. Chem., 53, 5890-5894.
[Fonseca 2011] Fonseca, F.; Arthur, C.J.; Bromley, E.H.; Samyn, B.; Moerman, P.; Saavedra, M.J.; Correia, A.; Spencer, J. Biochemical characterization of Sfh-I, a subclass B2 metallo-beta-lactamase from Serratia fonticola UTAD54 (2011), Antimicrob. Agents Chemother., 55, 5392-5395.
[Mohamed 2011] Mohamed, M.S.; Hussein, W.M.; McGeary, R.P.; Vella, P.; Schenk, G.; Abd El-Hameed, R.H. Synthesis and kinetic testing of new inhibitors for a metallo-beta-lactamase from Klebsiella pneumonia and Pseudomonas aeruginosa (2011), Eur. J. Med. Chem., 46, 6075-6082.
[Ruggiero 2014] Ruggiero, M.; Kerff, F.; Herman, R.; Sapunaric, F.; Galleni, M.; Gutkind, G.; Charlier, P.; Sauvage, E.; Power, P. Crystal structure of the extended-spectrum beta-lactamase PER-2 and insights into the role of specific residues in the interaction with beta-lactams and beta-lactamase inhibitors (2014), Antimicrob. Agents Chemother., 58, 5994-6002.
[Xu 2012] Xu, H.; Hazra, S.; Blanchard, J.S. NXL104 irreversibly inhibits the beta-lactamase from Mycobacterium tuberculosis (2012), Biochemistry, 51, 4551-4557.
[Hazra 2014] Hazra, S.; Xu, H.; Blanchard, J.S. Tebipenem, a new carbapenem antibiotic, is a slow substrate that inhibits the beta-lactamase from Mycobacterium tuberculosis (2014), Biochemistry, 53, 3671-3678.
[Zhang 2014] Zhang, Y.L.; Yang, K.W.; Zhou, Y.J.; LaCuran, A.E.; Oelschlaeger, P.; Crowder, M.W. Diaryl-substituted azolylthioacetamides: Inhibitor discovery of New Delhi metallo-beta-lactamase-1 (NDM-1) (2014), ChemMedChem, 9, 2445-2448.
[Papp-Wallace 2014] Papp-Wallace, K.M.; Mallo, S.; Bethel, C.R.; Taracila, M.A.; Hujer, A.M.; Fernandez, A.; Gatta, J.A.; Smith, K.M.; Xu, Y.; Page, M.G.; Desarbre, E.; Bou, G.; Bonomo, R.A. A kinetic analysis of the inhibition of FOX-4 beta-lactamase, a plasmid-mediated AmpC cephalosporinase, by monocyclic beta-lactams and carbapenems (2014), J. Antimicrob. Chemother., 69, 682-690.
[Makena 2015] Makena, A.; Brem, J.; Pfeffer, I.; Geffen, R.E.; Wilkins, S.E.; Tarhonskaya, H.; Flashman, E.; Phee, L.M.; Wareham, D.W.; Schofield, C.J. Biochemical characterization of New Delhi metallo-beta-lactamase variants reveals differences in protein stability (2015), J. Antimicrob. Chemother., 70, 463-469.
[Kristiansen 2015] Kristiansen, A.; Grgic, M.; Altermark, B.; Leiros, I. Properties and distribution of a metallo-beta-lactamase (ALI-1) from the fish pathogen Aliivibrio salmonicida LFI1238 (2015), J. Antimicrob. Chemother., 70, 766-772.
[Che 2014] Che, T.; Bethel, C.R.; Pusztai-Carey, M.; Bonomo, R.A.; Carey, P.R. The different inhibition mechanisms of OXA-1 and OXA-24 beta-lactamases are determined by the stability of active site carboxylated lysine (2014), J. Biol. Chem., 289, 6152-6164.
[Khan 2014] Khan, A.; Faheem, M.; Danishuddin, M.; Khan, A.U. Evaluation of inhibitory action of novel non beta-lactam inhibitor against Klebsiella pneumoniae carbapenemase (KPC-2) (2014), PLoS ONE, 9, e108246.
[Kumar 2018] Kumar, G.; Biswal, S.; Nathan, S.; Ghosh, A.S. Glutamate residues at positions 162 and 164 influence the beta-lactamase activity of SHV-14 obtained from Klebsiella pneumoniae (2018), FEMS Microbiol. Lett., 365, fnx259 .
[Gangadharappa 2019] Gangadharappa, B.S.; Sharath, R.; Revanasiddappa, P.D.; Chandramohan, V.; Balasubramaniam, M.; Vardhineni, T.P. Structural insights of metallo-beta-lactamase revealed an effective way of inhibition of enzyme by natural inhibitors (2019), J. Biomol. Struct. Dyn., 38, 3757-3771 .